CCDC90B (coiled-coil domain containing 90B)
Signalling relations curated in SPIKE. Organism: Homo sapiens.

- Upstream: ATM regulates (effect not stated) CCDC90B by phosphorylation [Matsuoka 2007, PMID 17525332]
- Interacts with: SDHAF2 (Y2H) [PMID 16169070]; LAMTOR1 (Y2H) [PMID 16169070]; AGR2 (Y2H) [PMID 16169070]; FXYD6 (Y2H) [PMID 16169070]; ARL15 (Y2H) [PMID 16169070]; PDXP (Y2H) [PMID 16169070]; SAT1 (Y2H) [PMID 16169070]; TK1 (Y2H) [PMID 16169070]; TAC3 (Y2H) [PMID 16169070]; NACA (Y2H) [PMID 16169070]; PNP (Y2H) [PMID 16169070]; DLEU1 (Y2H) [PMID 16169070]; PAFAH1B3 (Y2H) [PMID 16169070]; PCDHA4 (Y2H) [PMID 16169070]; RNF10 (Y2H) [PMID 16169070]; EIF2S2 (Y2H) [PMID 16169070]; PRDX5 (Y2H) [PMID 16169070]; TSC22D1 (Y2H) [PMID 16169070]; KDM1A (Y2H) [PMID 16169070]; PSMD11 (Y2H) [PMID 16169070]; RGL2 (Y2H) [PMID 16169070]; SERPINB9 (Y2H) [PMID 16169070]; BTBD2 (Y2H) [PMID 16169070]; CDKN2B (Y2H) [PMID 16169070]; CDKN2C (Y2H) [PMID 16169070]
- Interacts with: PPY (Y2H) [PMID 16169070]